# (GlcNAc)2 (Man)3
KEGG glycan G00311

Properties:
  Mass: 910.8
  Composition: (GlcNAc)2 (Man)3

References:
  Yamashita K et al. Characteristics of asparagine-linked sugar chains of sphingolipid activator protein 1 purified from normal human liver and GM1 gangliosidosis (type 1) liver. Biochemistry 29:3030-9 (1990) PMID:2110822
  Warren CD et al. The structures of oligosaccharides excreted by sheep with swainsonine toxicosis. J Biol Chem 263:15041-9 (1988) PMID:3139665
  Fu D et al. A detailed structural characterization of ribonuclease B oligosaccharides by 1H NMR spectroscopy and mass spectrometry. Carbohydr Res 261:173-86 (1994) PMID:7954510
  Cipollo JF et al. The fine structure of Caenorhabditis elegans N-glycans. J Biol Chem 277:49143-57 (2002) PMID:12361949
  Olczak M and Watorek W. Processing of N-glycans of two yellow lupin phosphohydrolases during seed maturation and dormancy. Phytochemistry 61:645-55 (2002) PMID:12423885
  Oda Y et al. A new fungal lectin recognizing alpha(1-6)-linked fucose in the N-glycan. J Biol Chem 278:32439-47 (2003) PMID:12788923
